Aminosalicylic Acid
Mus musculus, Comparative Toxicogenomics Database, MeSH D010131

Interactions in context:
- [Peroxynitrous Acid results in decreased activity of NAT2 protein] which results in decreased acetylation of Aminosalicylic Acid (PMID 19248797)
